Japanese encephalitis virus (JEV) intracellular effect mechanism
Research advancements in the neurological presentation of flaviviruses. Tingting Chen, et al. Rev Med Virol. 2019 Jan;29(1):e2021. PMC6590462, F6

Japanese encephalitis virus (JEV) intracellular effect mechanism. JEV infection uses XBP1 and ATF6 stress sensors on the endoplasmic reticulum (ER) and the MAPK‐NF‐κB/AP‐1 signalling pathway to support its pathogenesis

Candidate Homo sapiens genes, from OCR of the figure and alias matching: PAK4, XBP1, ATF6
